MNXR161656: Phospholipid: diacylglycerol acyltransferase (14:0/20:5(5Z,8Z,11Z,14Z,17Z)/18:3(6Z,9Z,12Z))

Reaction: 1,2-Diacyl-sn-glycerol(14:0/20:5(5Z,8Z,11Z,14Z,17Z)) + Phosphatidylethanolamine(18:1(9Z)/18:3(6Z,9Z,12Z)) = Triacylglycerol (14:0/20:5(5Z,8Z,11Z,14Z,17Z)/18:3(6Z,9Z,12Z)) + 1-Oleoylglycerophosphoethanolamine (Delta 9)
Not balanced or not checked.

The same reaction in each source database:
- BiGG PLDAGAT_MYRS_EPA_GLNA_PE_14_c (Phospholipid: diacylglycerol acyltransferase (14:0/20:5(5Z,8Z,11Z,14Z,17Z)/18:3(6Z,9Z,12Z))): 1-Acyl-sn-glycero-3-phosphoethanolamine (n-C18:1) + Triacylglycerol (14:0/20:5(5Z,8Z,11Z,14Z,17Z)/18:3(6Z,9Z,12Z)) = 1,2-Diacyl-sn-glycerol(14:0/20:5(5Z,8Z,11Z,14Z,17Z)) + Phosphatidylethanolamine(18:1(9Z)/18:3(6Z,9Z,12Z))
